DBN1 (Homo sapiens): relations recorded in PhosphoSitePlus

DBN1 has its phosphorylation controlled by ATM [PMID 30700723]; CDK5 [PMID 15302935, 16674116, 17287340, 17494752, 18088087, 18187866 and 58 more].